# Trim8 (tripartite motif-containing 8)

Organism: Mus musculus
Source: UbiBrowser, known E3 ligase substrates

E3 family: RING

Substrates (1):
- Map3k7 (mitogen-activated protein kinase kinase kinase 7): At last, we found Nespas-inhibited TRIM8 (tripartite motif 8)-induced K63-linked polyubiquitination of TAK1; PMID 31167620
